 (BioModels MODEL2408040003): *Fatty Acid Biosynthesis
Organism: an unnamed organism
49 reactions and 5 genes.

1. fatty acyl ACP hydrolase (FA140ACPH), EC 3.1.2.14
   H2O + Myristoyl ACP n C140ACP <-> H + acyl carrier protein + tetradecanoate_C140  (cytosol)

2. fatty acyl ACP hydrolase (FA160ACPH), EC 3.1.2.14
   H2O + Palmitoyl ACP n C160ACP <-> H + acyl carrier protein + hexadecanoate n C160  (cytosol)

3. fatty acyl ACP hydrolase (FA180ACPH), EC 3.1.2.14
   H2O + Octadecanoyl ACP n C180ACP <-> H + acyl carrier protein + octadecanoate n C180  (cytosol)

4. fatty acyl ACP hydrolase (FA181ACPH), EC 3.1.2.14
   H2O + Octadecenoyl ACP n C181ACP <-> H + acyl carrier protein + octadecenoate n C181  (cytosol)

5. fatty acyl ACP hydrolase (FA182ACPH), EC 3.1.2.14
   H2O + Octadecynoyl ACP n C182ACP <-> H + acyl carrier protein + octadecdienoate n C182  (cytosol)

6. fatty acyl ACP hydrolase (FA_3ACPH), EC 3.1.2.14
   H2O + alpha linoyl ACP <-> H + acyl carrier protein + Alpha linolenic acid 183  (cytosol)

7. fatty acyl ACP hydrolase (FA_4ACPH), EC 3.1.2.14
   H2O + gamma linoyl ACP <-> H + acyl carrier protein + Gamma linolenic acid 183  (cytosol)

8. Hexadecanoyl-[acyl-carrier protein]:malonyl-CoA  C-acyltransferase (HDMAT7m), EC 1.3.1.9
   Nicotinamide adenine dinucleotide + Palmitoyl ACP n C160ACP <-> H + Nicotinamide adenine dinucleotide reduced + Hexadecenoyl ACP n C161ACP  (mitochondria)
   Genes: LdBPK_340630

9. Hexadecanoyl-[acyl-carrier protein]:malonyl-CoA  C-acyltransferase (HDMAT7m7), EC 1.3.1.10
   Nicotinamide adenine dinucleotide phosphate + Palmitoyl ACP n C160ACP <-> H + Nicotinamide adenine dinucleotide phosphate reduced + Hexadecenoyl ACP n C161ACP  (mitochondria)
   Genes: LdBPK_340630

10. Acyl-[acyl-carrier-protein]:malonyl-[acyl-carrier-protein] C-acyltransferase (decarboxylating) (ACMAT1m), EC 2.3.1.41
   H + Acetyl_ACP + Malonyl acyl carrier protein -> CO2 + acyl carrier protein + Acetoacetyl_ACP  (mitochondria)
   Genes: LdBPK_332860

11. Acetyl-CoA ACP  transacylase (ACOATAm), EC 2.3.1.180
   Acetyl_CoA + acyl carrier protein <-> Coenzyme_A + Acetyl_ACP  (mitochondria)

12. Malonyl-CoA ACP transacylase (MCOATAm), EC 2.3.1.39
   acyl carrier protein + Malonyl_CoA <-> Coenzyme_A + Malonyl acyl carrier protein  (mitochondria)

13. Butyryl-[acyl-carrier protein]:malonyl-[acyl-carrier-protein]C-acyltransferase (decarboxylating) (MCMAT2m), EC 2.3.1.41
   H + Malonyl acyl carrier protein + Butyryl acyl carrier protein -> CO2 + acyl carrier protein + 3 Oxohexanoyl acyl carrier protein  (mitochondria)
   Genes: LdBPK_332860

14. (3R)-3-Hydroxyhexanoyl-[acyl-carrier-protein]:NADP+ oxidoreductase (HHYR2m), EC 1.1.1.100
   H + Nicotinamide adenine dinucleotide phosphate reduced + 3 Oxohexanoyl acyl carrier protein -> Nicotinamide adenine dinucleotide phosphate + R 3 Hydroxyhexanoyl acp  (mitochondria)
   Genes: LdBPK_272390 or LdBPK_242110 or LdBPK_241880

15. Beta-hydroxyacyl-[acyl carrier protein (ACP)] dehydrase (HHYHL2m), EC 4.2.1.58
   R 3 Hydroxyhexanoyl acp -> H2O + trans Hex 2 enoyl acp  (mitochondria)

16. Hexanoyl-[acyl-carrier protein]:malonyl-CoA C-acyltransferase (HEMAT2m), EC 1.3.1.9
   H + Nicotinamide adenine dinucleotide reduced + trans Hex 2 enoyl acp -> Nicotinamide adenine dinucleotide + Hexanoyl acyl carrier protein  (mitochondria)
   Genes: LdBPK_340630

17. Hexanoyl-[acyl-carrier protein]:malonyl-[acyl-carrier-protein] C-acyltransferase (MCMAT3m), EC 2.3.1.41
   H + Malonyl acyl carrier protein + Hexanoyl acyl carrier protein -> CO2 + acyl carrier protein + 3 Oxooctanoyl acyl carrier protein  (mitochondria)
   Genes: LdBPK_332860

18. (3R)-3-Hydroxyoctanoyl-[acyl-carrier-protein]:NADP+ oxidoreductase (HOCR3m), EC 1.1.1.100
   H + Nicotinamide adenine dinucleotide phosphate reduced + 3 Oxooctanoyl acyl carrier protein -> Nicotinamide adenine dinucleotide phosphate + R 3 Hydroxyoctanoyl acyl carrier protein  (mitochondria)
   Genes: LdBPK_272390 or LdBPK_242110 or LdBPK_241880

19. Beta-hydroxyacyl-[acyl carrier protein (ACP)] dehydrase (HOCHL3m), EC 4.2.1.58
   R 3 Hydroxyoctanoyl acyl carrier protein -> H2O + trans Oct 2 enoyl acp  (mitochondria)

20. Octanoyl-[acyl-carrier protein]:malonyl-CoA C-acyltransferase (OCMAT3m), EC 1.3.1.9
   H + Nicotinamide adenine dinucleotide reduced + trans Oct 2 enoyl acp -> Nicotinamide adenine dinucleotide + Octanoyl acyl carrier protein  (mitochondria)
   Genes: LdBPK_340630

21. Octanoyl-[acyl-carrier protein]:malonyl-[acyl-carrier-protein]   C-acyltransferase (decarboxylating) (MCMAT4m), EC 2.3.1.41
   H + Malonyl acyl carrier protein + Octanoyl acyl carrier protein -> CO2 + acyl carrier protein + 3 Oxodecanoyl acyl carrier protein  (mitochondria)
   Genes: LdBPK_332860

22. (3R)-3-Hydroxydecanoyl-[acyl-carrier-protein]:NADP+ oxidoreductase (HDER4m), EC 1.1.1.100
   H + Nicotinamide adenine dinucleotide phosphate reduced + 3 Oxodecanoyl acyl carrier protein -> Nicotinamide adenine dinucleotide phosphate + 3R 3 Hydroxydecanoyl acyl carrier protein  (mitochondria)
   Genes: LdBPK_272390 or LdBPK_242110 or LdBPK_241880

23. Beta-hydroxyacyl-[acyl carrier protein (ACP)] dehydrase (HDEHL4m), EC 4.2.1.58
   3R 3 Hydroxydecanoyl acyl carrier protein -> H2O + trans Dec 2 enoyl acyl carrier protein  (mitochondria)

24. Decanoyl-[acyl-carrier protein]:malonyl-CoA  C-acyltransferase (DEMAT4m), EC 1.3.1.9
   H + Nicotinamide adenine dinucleotide reduced + trans Dec 2 enoyl acyl carrier protein -> Nicotinamide adenine dinucleotide + Decanoyl acyl carrier protein  (mitochondria)
   Genes: LdBPK_340630

25. Decanoyl-[acyl-carrier protein]:malonyl-[acyl-carrier-protein] C-acyltransferase (MCMAT5m), EC 2.3.1.41
   H + Malonyl acyl carrier protein + Decanoyl acyl carrier protein -> CO2 + acyl carrier protein + 3 Oxododecanoyl acyl carrier protein  (mitochondria)
   Genes: LdBPK_332860

26. 3R)-3-Hydroxydodecanoyl-[acyl-carrier-protein]:NADP+ oxidoreductase (HDDR5m), EC 1.1.1.100
   H + Nicotinamide adenine dinucleotide phosphate reduced + 3 Oxododecanoyl acyl carrier protein -> Nicotinamide adenine dinucleotide phosphate + R 3 Hydroxydodecanoyl acyl carrier protein  (mitochondria)
   Genes: LdBPK_272390 or LdBPK_242110 or LdBPK_241880

27. Beta-hydroxyacyl-[acyl carrier protein (ACP)] dehydrase (HDDHL5m), EC 4.2.1.58
   R 3 Hydroxydodecanoyl acyl carrier protein -> H2O + trans Dodec 2 enoyl acyl carrier protein  (mitochondria)

28. Dodecanoyl-[acyl-carrier protein]: malonyl-CoA  C-acyltransferase (DDMAT5m), EC 1.3.1.9
   H + Nicotinamide adenine dinucleotide reduced + trans Dodec 2 enoyl acyl carrier protein -> Nicotinamide adenine dinucleotide + Dodecanoyl ACP n C120ACP  (mitochondria)
   Genes: LdBPK_340630

29. Dodecanoyl-[acyl-carrier-protein]:malonyl-[acyl-carrier-protein]  C-acyltransferase (MCMAT6m), EC 2.3.1.41
   H + Malonyl acyl carrier protein + Dodecanoyl ACP n C120ACP -> CO2 + acyl carrier protein + 3 Oxotetradecanoyl acyl carrier protein  (mitochondria)
   Genes: LdBPK_332860

30. 3R)-3-Hydroxytetradecanoyl-[acyl-carrier-protein]:NADP+ oxidoreductase (HTDR6m), EC 1.1.1.100
   H + Nicotinamide adenine dinucleotide phosphate reduced + 3 Oxotetradecanoyl acyl carrier protein -> Nicotinamide adenine dinucleotide phosphate + 3R 3 Hydroxytetradecanoyl acyl carrier protein  (mitochondria)
   Genes: LdBPK_272390 or LdBPK_242110 or LdBPK_241880

31. Beta-hydroxyacyl-[acyl carrier protein (ACP)] dehydrase (HTDHL6m), EC 4.2.1.58
   3R 3 Hydroxytetradecanoyl acyl carrier protein -> H2O + Tetradecenoyl ACP n C141ACP  (mitochondria)

32. Myristoyl-[acyl-carrier protein] synthase (MAT6m), EC 1.3.1.9
   H + Nicotinamide adenine dinucleotide reduced + Tetradecenoyl ACP n C141ACP -> Nicotinamide adenine dinucleotide + Myristoyl ACP n C140ACP  (mitochondria)
   Genes: LdBPK_340630

33. Tetradecanoyl-[acyl-carrier-protein]:malonyl-[acyl-carrier-protein]  C-acyltransferase (MCMAT7m), EC 2.3.1.41
   H + Malonyl acyl carrier protein + Myristoyl ACP n C140ACP -> CO2 + acyl carrier protein + 3 Oxohexadecanoyl acp  (mitochondria)
   Genes: LdBPK_332860

34. (3R)-3-Hydroxypalmitoyl-[acyl-carrier-protein]:NADP+ oxidoreductase (HHDR7m), EC 1.1.1.100
   H + Nicotinamide adenine dinucleotide phosphate reduced + 3 Oxohexadecanoyl acp -> Nicotinamide adenine dinucleotide phosphate + 3R 3 Hydroxypalmitoyl acyl carrier protein  (mitochondria)
   Genes: LdBPK_272390 or LdBPK_242110 or LdBPK_241880

35. Beta-hydroxyacyl-[acyl carrier protein (ACP)] dehydrase (HHDHL7m), EC 4.2.1.58
   3R 3 Hydroxypalmitoyl acyl carrier protein -> H2O + Hexadecenoyl ACP n C161ACP  (mitochondria)

36. Myristoyl-[acyl-carrier protein] synthase (MAT6m6), EC 1.3.1.10
   H + Nicotinamide adenine dinucleotide phosphate reduced + Tetradecenoyl ACP n C141ACP -> Nicotinamide adenine dinucleotide phosphate + Myristoyl ACP n C140ACP  (mitochondria)
   Genes: LdBPK_340630

37. Dodecanoyl-[acyl-carrier protein]: malonyl-CoA  C-acyltransferase (DDMAT5m5), EC 1.3.1.10
   H + Nicotinamide adenine dinucleotide phosphate reduced + trans Dodec 2 enoyl acyl carrier protein -> Nicotinamide adenine dinucleotide phosphate + Dodecanoyl ACP n C120ACP  (mitochondria)
   Genes: LdBPK_340630

38. Decanoyl-[acyl-carrier protein]:malonyl-CoA  C-acyltransferase (DEMAT4m4), EC 1.3.1.10
   H + Nicotinamide adenine dinucleotide phosphate reduced + trans Dec 2 enoyl acyl carrier protein -> Nicotinamide adenine dinucleotide phosphate + Decanoyl acyl carrier protein  (mitochondria)
   Genes: LdBPK_340630

39. Octanoyl-[acyl-carrier protein]:malonyl-CoA C-acyltransferase (OCMAT3m3), EC 1.3.1.10
   H + Nicotinamide adenine dinucleotide phosphate reduced + trans Oct 2 enoyl acp -> Nicotinamide adenine dinucleotide phosphate + Octanoyl acyl carrier protein  (mitochondria)
   Genes: LdBPK_340630

40. Hexanoyl-[acyl-carrier protein]:malonyl-CoA C-acyltransferase (HEMAT2m2), EC 1.3.1.10
   H + Nicotinamide adenine dinucleotide phosphate reduced + trans Hex 2 enoyl acp -> Nicotinamide adenine dinucleotide phosphate + Hexanoyl acyl carrier protein  (mitochondria)
   Genes: LdBPK_340630

41. Hexadecanoyl-[acyl-carrier-protein]:malonyl-[acyl-carrier-protein]  C-acyltransferase (MCMAT8m), EC 2.3.1.41
   H + Malonyl acyl carrier protein + Palmitoyl ACP n C160ACP -> CO2 + acyl carrier protein + 3 Oxooctadecanoyl acp  (mitochondria)
   Genes: LdBPK_332860

42. (3R)-3-Hydroxyoctadecanoyl-[acyl-carrier-protein]:NADP+ oxidoreductase (HODR8m), EC 1.1.1.100
   H + Nicotinamide adenine dinucleotide phosphate reduced + 3 Oxooctadecanoyl acp -> Nicotinamide adenine dinucleotide phosphate + 3R 3 Hydroxyoctadecanoyl acyl carrier protein  (mitochondria)
   Genes: LdBPK_272390 or LdBPK_242110 or LdBPK_241880

43. Beta-hydroxyacyl-[acyl carrier protein (ACP)] dehydrase (HODHL8m), EC 4.2.1.58
   3R 3 Hydroxyoctadecanoyl acyl carrier protein -> H2O + trans Octadec 2 enoyl acyl carrier protein  (mitochondria)

44. Octadecanoyl-[acyl-carrier protein]:malonyl-CoA  C-acyltransferase (OCDMAT8m), EC 1.3.1.9
   H + Nicotinamide adenine dinucleotide reduced + trans Octadec 2 enoyl acyl carrier protein -> Nicotinamide adenine dinucleotide + Octadecanoyl ACP n C180ACP  (mitochondria)
   Genes: LdBPK_340630

45. Octadecanoyl-[acyl-carrier protein]:malonyl-CoA  C-acyltransferase (OCDMAT8m8), EC 1.3.1.10
   H + Nicotinamide adenine dinucleotide phosphate reduced + trans Octadec 2 enoyl acyl carrier protein -> Nicotinamide adenine dinucleotide phosphate + Octadecanoyl ACP n C180ACP  (mitochondria)
   Genes: LdBPK_340630

46. (3R)-3-Hydroxybutanoyl-[acyl-carrier protein]:NADP+ oxidoreductase (HBUR1m), EC 1.1.1.100
   H + Nicotinamide adenine dinucleotide phosphate reduced + Acetoacetyl_ACP -> Nicotinamide adenine dinucleotide phosphate + 3R 3 Hydroxybutanoyl acyl carrier protein  (mitochondria)
   Genes: LdBPK_272390 or LdBPK_242110 or LdBPK_241880

47. Beta-hydroxyacyl-[acyl carrier protein (ACP)] dehydrase (HBUHL1m), EC 4.2.1.58
   3R 3 Hydroxybutanoyl acyl carrier protein -> H2O + But 2 enoyl acyl carrier protein  (mitochondria)

48. Butyryl-[acyl-carrier protein]:malonyl-CoA C-acyltransferase (BTMAT1m), EC 1.3.1.9
   H + Nicotinamide adenine dinucleotide reduced + But 2 enoyl acyl carrier protein -> Nicotinamide adenine dinucleotide + Butyryl acyl carrier protein  (mitochondria)
   Genes: LdBPK_340630

49. Butyryl-[acyl-carrier protein]:malonyl-CoA C-acyltransferase (BTMAT1m1), EC 1.3.1.10
   H + Nicotinamide adenine dinucleotide phosphate reduced + But 2 enoyl acyl carrier protein -> Nicotinamide adenine dinucleotide phosphate + Butyryl acyl carrier protein  (mitochondria)
   Genes: LdBPK_340630